PYGL (Homo sapiens): relations recorded in Comparative Toxicogenomics Database
Gene-to-gene relations here were derived automatically, often by joining two papers through a shared chemical. They need not mean that one gene acts on the other.

PYGL has its expression controlled by NOG [PMID 27188386].
PYGL is affected by 1-chloro-2,4-dinitrobenzene; 17beta-estradiol [PMID 22217510]; 2,3,7,8-tetrachlorodibenzodioxine [PMID 22903824]; 4,4'-sulfonyldiphenol [PMID 34186270]; 8-Br-cAMP [PMID 22079614]; Arsenic Trioxide [PMID 20458559]; Bisphenol B [PMID 34186270]; Lactic Acid [PMID 30851411]; N(alpha)-methyl-L-tryptophan [PMID 31054353]; acrylamides [PMID 18723356]; alvocidib; atrazine [PMID 22378314, 25929836]; baicalein [PMID 37277066]; benzamide [PMID 19758809]; benzo[a]pyrene [PMID 27901495]; bis(2-ethylhexyl) phthalate [PMID 31163220]; bisphenol A [PMID 34186270, 35999755, 37567409]; bisphenol F [PMID 34186270]; cadmium dichloride [PMID 26472689]; chloroacetaldehyde [PMID 25596134]; chloropicrin [PMID 26352163, 28476498]; cisplatin [PMID 25596134, 27392435, 27594783, 33545341]; copper(II) sulfate [PMID 19549813]; cyclosporin A [PMID 19770486, 25562108, 25596134]; dexamethasone [PMID 25047013].
PYGL is affected by dioxygen [PMID 20880076, 25596134]; dorsomorphin [PMID 27188386]; doxorubicin [PMID 30031762]; entinostat [PMID 27188386]; ifosfamide [PMID 25596134]; ivermectin [PMID 32959892]; methylmercury chloride [PMID 23179753, 27188386]; norethisterone acetate [PMID 22217510]; p-Coumaric acid [PMID 34342938]; p-coumaric acid [PMID 34342938]; paracetamol [PMID 17093179]; potassium chromate [PMID 22714537]; procyanidin B1 [PMID 34342938]; rotenone [PMID 29955902]; sunitinib [PMID 31533062]; temozolomide [PMID 31758290]; tert-butyl hydroperoxide [PMID 15336504]; testosterone [PMID 33359661]; thimerosal [PMID 27188386]; trichostatin A [PMID 24935251, 26272509, 27188386]; valproic acid [PMID 19101580, 21427059, 23179753, 24383497, 24935251, 25979313 and 3 more]; vanillin; vorinostat [PMID 26272509, 27188386]; zoledronic acid [PMID 25596134].